WDR26 (WD repeat domain 26)
Signalling relations curated in SPIKE. Organism: Homo sapiens.

Interacts with: RNPS1 (Y2H) [PMID 17145710]; CUL4B (Y2H) [PMID 17145710]; GRWD1 (Y2H) [PMID 17145710]; DDB1 (Y2H) [PMID 17145710]